Category: Myotubularin
Organism: Homo sapiens
Source: Phosphatome, family

Members (15):
1. MTM1, MTMR1, MTMR10, MTMR11, MTMR12, MTMR14, MTMR2, MTMR3, MTMR4, MTMR6, MTMR7, MTMR8, MTMR9, SBF1, SBF2